Drug: Tradipitant (USAN/INN)
KEGG drug D11728
Also called: Nereus (TN)

## Properties
Formula: C28H16ClF6N5O
Exact mass: 587.0948
Mol weight: 587.90

## Efficacy
Anti-emetic, Antipruritic, Neurokinin NK1 antagonist

## Targets
TACR1 (NK1R)

## Pathways of the targets
Neuroactive ligand-receptor interaction (hsa04080)

## Classification
Target-based classification of drugs > G Protein-coupled receptors > Rhodopsin family > Tachykinin > TACR1 (NK1R)
New drug approvals in the USA [br08319.html] > New molecular entities and new therapeutic biological products
New drug approvals in the USA, Europe and Japan [br08328.html] > Approval dates by FDA, EMA and PMDA

## Comment
Treatment of treatment-resistant pruritus
Product: D11728<US>

## Cross-references
CAS: 622370-35-8
PubChem: 405226594
ChEBI: 747212
